9-(tetrahydro-2-furyl)-adenine
Mus musculus, Comparative Toxicogenomics Database, MeSH C017759

Effects on cell and tissue processes:
- 9-(tetrahydro-2-furyl)-adenine results in increased negative regulation of cell population proliferation, in Melanocytes, Cell Line, Tumor (PMID 29179997)
